Organism: Homo sapiens

Regulation collected from pathway and interaction resources:
- NFKB1 (Nuclear factor NF-kappa-B p105 subunit) induces transcription of [this gene product] [TransmiR; PMID 26329426]
- SMAD3 (SMAD family member 3) represses transcription of [this gene product] [TransmiR; PMID 25654102]

Target: hsa-miR-136
Identifier: MIMAT0000448